Aurachin C epoxide
KEGG compound C21331
Also called: 2-Hydroxy-1a-methyl-7a-[(2E,6E)-farnesyl]-1a,2-dihydrooxireno[2,3-b]quinolin-7(7aH)-one

Properties
Formula: C25H33NO3
Exact mass: 395.2460
Mol weight: 395.53

Reactions
Aurachin C + NADH + H+ + Oxygen <=> Aurachin C epoxide + NAD+ + H2O (R11384, EC 1.14.13.222)
Aurachin C + NADPH + H+ + Oxygen <=> Aurachin C epoxide + NADP+ + H2O (R11385, EC 1.14.13.222)
Aurachin C epoxide <=> 4-Hydroxy-2-methyl-3-oxo-4-[(2E,6E)-farnesyl]-3,4-dihydroquinoline 1-oxide (R11386, EC 1.14.13.222)

Cross-references
PubChem: 319075055
